A compound

## Properties
- Formula: C34H47NO10
- Exact mass: 629.3200
- Mol weight: 629.74

## Classification
- Phytochemical compounds > Alkaloids > Alkaloids derived by amination reactions > Terpenoid alkaloids

The compound described above: Falaconitine
KEGG compound C08683

## Cross-references
- CAS: 62926-57-2
- PubChem: 10876
- ChEBI: 4970
- KNApSAcK: C00001639
- J-GLOBAL: J34.264E
